A KEGG ortholog group

Functional classification:
- KEGG Orthology (KO) > Not Included in Pathway or Brite > Unclassified: metabolism > Enzymes with EC numbers
- Enzymes > 1. Oxidoreductases > 1.14  Acting on paired donors, with incorporation or reduction of molecular oxygen > 1.14.13  With NADH or NADPH as one donor, and incorporation of one atom of oxygen into the other donor > 1.14.13.229  tert-butyl alcohol monooxygenase
- Enzymes > 1. Oxidoreductases > 1.14  Acting on paired donors, with incorporation or reduction of molecular oxygen > 1.14.19  With oxidation of a pair of donors resulting in the reduction of O2 to two molecules of water > 1.14.19.48  tert-amyl alcohol desaturase

This ortholog is tert-butyl alcohol monooxygenase / tert-amyl alcohol desaturase.
KEGG ortholog K21323
Symbol: mdpJ
EC: 1.14.13.229, 1.14.19.48

References:
- Schuster J et al. Bacterial degradation of tert-amyl alcohol proceeds via hemiterpene 2-methyl-3-buten-2-ol by employing the tertiary alcohol desaturase function of the Rieske nonheme mononuclear iron oxygenase MdpJ. J Bacteriol 194:972-81 (2012) doi:10.1128/JB.06384-11
